UBE2D3: pathway-derived functional interactions
Reactome functional interaction network. Organism: Homo sapiens.

UBE2D3 acts on [activation] IKBKG.
UBE2D3 acts on [catalysis, same complex, shared input] RIPK1.
UBE2D3 acts on [catalysis] CD14, IFIH1, LY96, RIGI, SMAD1, SMAD2, SMAD3, SMAD4, SMAD5, SMAD9, TICAM1, TICAM2, TLR3, TLR4.
UBE2D3 acts on and is acted on by [activation] EGF, EGFR.
UBE2D3 acts on and is acted on by [catalysis, same complex, shared input] BCL10, RNF181, RPS27A, UBA52, UBB, UBC.
UBE2D3 acts on and is acted on by [catalysis, shared input] UBE2D1, UBE2D2, UBE2E1, UBE2N.
UBE2D3 is acted on by [catalysis, shared input] CSF3, CSF3R, CUL5, EGLN1, EGLN3, EPAS1, HCK, HIF1A, HIF3A, JAK1, JAK2, LIMD1, LYN, MFN2, PRKN, RNF7, SOCS1, SOCS3, SYK, TOMM20, TYK2.
UBE2D3 is acted on by [expression control, same complex, shared input] BRCA1.
UBE2D3 is acted on by [expression control] MYC, TAF1.
UBE2D3 is functionally linked, without direction, to [catalysis, inhibition, shared input] CCDC22, COMMD1, CUL2, ELOB, ELOC, RBX1, VHL.
UBE2D3 is functionally linked, without direction, to [same complex, same reaction] CBL.
UBE2D3 is functionally linked, without direction, to [same complex, shared input] BARD1, PEX10, PEX12, PEX13, PEX14, PEX2, PEX5, PEX7, STUB1.
UBE2D3 is functionally linked, without direction, to [same complex] BIRC2, BIRC3, RNF125.
UBE2D3 is inhibited by (-) [inhibition] UBXN7.